Complex: PDE7B-YWHAQ complex
Species: Homo sapiens
Database: CORUM
Description: PDE7 family specifically hydrolyses cAMP and includes two genes, PDE7A and PDE7B. Alternative splice PDE7B transcripts have been identified (e.g. PDE7B1, PDE7B2, PDE7B3) (PMID: 22014080). PDE7B was found to interact with YWHAQ/14-3-3 protein theta. 14-3-3 scaffolding proteins have been implicated in regulation of the G2,M phase of the cell cycle (PMID: 33961781, 18445273).
Functions: 3',5'-cyclic-AMP phosphodiesterase activity; 14-3-3 protein binding
Disease: PDE7 family is a pharmacological target in chronic lymphocytic leukaemia (CLL). PDE7B of peripheral blood mononuclear cells (PBMC) was increased at both mRNA (23-fold increase) and protein (10-fold increase) levels in patients with CLL compared with healthy donors (PMID: 22014080).
Drugs: The PDE7 family is insensitive to rolipram, the specific inhibitor of the PDE4 family, but is sensitive to isobutyl-methylxanthine (IBMX). PDE7 inhibitors BRL-50481 and IR-202 selectively increased apoptosis in CLL cells compared with normal PBMC or B cells (PMID: 22014080). Dipyridamole showed a very strong inhibition of PDE7B for mouse and human respectively (PMID: 10872825, 10814504).
Cell line: HEK293 cells
Purification: far western blotting; mass spectrometry studies of complexes; flag tag
Reference: PMID 33961781

Subunits (2):
- YWHAQ (tyrosine 3-monooxygenase/tryptophan 5-monooxygenase activation protein theta): 14-3-3 protein theta
- PDE7B (phosphodiesterase 7B): 3',5'-cyclic-AMP phosphodiesterase 7B
